Olfr826 (MGI:MGI:3030660)
GO-CAM causal activity model. Organism: Mus musculus.

Annotated activities:
- Or9k2b acts causally upstream of or within G protein-coupled receptor signaling pathway [PMID 14611657]
- Or9k2b acts causally upstream of or within sensory perception of smell [PMID 14611657]
- Or9k2b has olfactory receptor activity [PMID 14611657]
Other statements:
- Or9k2b (located in membrane) [PMID 14611657]